SCAF11 (SR-related CTD-associated factor 11)
Signalling relations curated in SPIKE. Organism: Homo sapiens.

- Upstream: ATR regulates (effect not stated) SCAF11 by phosphorylation. Stokes et al (Comb Lab) [Stokes 2007, PMID 18077418]
- Upstream: ATM regulates (effect not stated) SCAF11 by phosphorylation [Matsuoka 2007, PMID 17525332]
- Interacts with: U2AF2 (IP) [PMID 16713569]; SNRNP70 (IP) [PMID 16713569]; SRSF4 (IP) [PMID 16713569]; SRSF3 (IP) [PMID 16713569]; SRSF2 (IP) [PMID 16713569]; SRSF1 (IP) [PMID 16713569]